# scyllo-inosamine 4-kinase
EC 2.7.1.65
Class: Transferases > Transferring phosphorus-containing groups > Phosphotransferases with an alcohol group as acceptor
Systematic name: ATP:1-amino-1-deoxy-scyllo-inositol 4-phosphotransferase
Also called: scyllo-inosamine kinase (phosphorylating); scyllo-inosamine kinase; ATP:inosamine phosphotransferase

Reaction:
  ATP + 1-amino-1-deoxy-scyllo-inositol = ADP + 1-amino-1-deoxy-scyllo-inositol 4-phosphate

Reactions in KEGG:
  ATP + 1-Amino-1-deoxy-scyllo-inositol <=> ADP + 1-Amino-1-deoxy-scyllo-inositol 4-phosphate (R03384)

Substrates:
  ATP; 1-amino-1-deoxy-scyllo-inositol

Products:
  ADP; 1-amino-1-deoxy-scyllo-inositol 4-phosphate

Pathways:
  Streptomycin biosynthesis (map00521)
  Biosynthesis of secondary metabolites (map01110)

Comment:
  Also acts on streptamine, 2-deoxystreptamine and 1D-1-guanidino-3-amino-1,3-dideoxy-scyllo-inositol.

Orthologs:
  scyllo-inosamine 4-kinase (stsE, K04339)

History:
  EC 2.7.1.65 created 1972, modified 1976

References:
  Walker JB. Enzymatic reactions involved in streptomycin biosynthesis and metabolism. Lloydia 34:363-71 (1971) PMID:4376579
  Walker JB and Walker MS. Enzymatic synthesis of streptidine from scyllo-inosamine. Biochemistry 6:3821-9 (1967) PMID:6076630
